Pathway: ethanolamine degradation
Organism: Salmonella paratyphi C (strain RKS4594)

Class: Amine and polyamine degradation

Member: Ethanolamine ammonia-lyase small subunit, gene eutC (SPC_1202), UniProt C0PZ83, EC 4.3.1.7
  ethanolamine = acetaldehyde + NH4(+) [RHEA:15313]
  Cofactors: adenosylcob(III)alamin
  Location: Bacterial microcompartment
  Evidence for the pathway: by sequence model
